LAMA1-LAMB1-LAMC1 complex

Organism: Homo sapiens

Reactions it takes part in:
LAMA1-LAMB1-LAMC1 complex => Major prion protein (PRNP)

Subunits:
Laminin subunit alpha-1 (LAMA1, UniProt P25391). Binding to cells via a high affinity receptor, laminin is thought to mediate the attachment, migration and organization of cells into tissues during embryonic development by interacting with other extracellular matrix components
Laminin subunit beta-1 (LAMB1, UniProt P07942). Binding to cells via a high affinity receptor, laminin is thought to mediate the attachment, migration and organization of cells into tissues during embryonic development by interacting with other extracellular matrix components. Involved in the organization of the laminar architecture of cerebral cortex. It is probably required for the integrity of the basement membrane/glia limitans that serves as an anchor point for the endfeet of radial glial cells and as a physical barrier to migrating neurons. Radial glial cells play a central role in cerebral cortical development, where they act both as the proliferative unit of the cerebral cortex and a scaffold for neurons migrating toward the pial surface.
Laminin subunit gamma-1 (LAMC1, UniProt P11047). Binding to cells via a high affinity receptor, laminin is thought to mediate the attachment, migration and organization of cells into tissues during embryonic development by interacting with other extracellular matrix components.